Pathway figure: In Silico Genomic and Metabolic Atlas of Limosilactobacillus reuteri DSM 20016: An Insight into Human Health
Paper: In Silico Genomic and Metabolic Atlas of Limosilactobacillus reuteri DSM 20016: An Insight into Human Health. Paisleigh Smythe, et al. Microorganisms. 2022 Jul;10(7):1341. PMC9320016, F21
Text mining of the figure suggests these Homo sapiens genes: MTG1, FMN1, BRCA2, FANCD2, PSEN1

Caption: Pathway map indicating the complete synthesis of riboflavin within L. reuteri DSM 20016; it also shows the gene required for the formation of cofactors FMN and FAD from riboflavin.
